EC 2.7.11.15: beta-adrenergic-receptor kinase (BRENDA) (part 5 of 7)

Sanchez-Perez, A.; Kumar, S.; Cook, D.I. GRK2 interacts with and phosphorylates Nedd4 and Nedd4-2 (2007), Biochem. Biophys. Res. Commun., 359, 611-615.
Organisms: Mus musculus
Natural substrates and products: ATP + Nedd4 -> ADP + phosphorylated Nedd4 (GRK2 interacts with and phosphorylates the ubiquitin protein ligase Nedd4 preventing the binding to proline-rich motifs present in the C-termini of epithelial Na+ channel subunits and inhibition of the channels, overview); ATP + Nedd4-2 -> ADP + phosphorylated Nedd4-2 (GRK2 interacts with and phosphorylates the ubiquitin protein ligase Nedd4-2 preventing the binding to proline-rich motifs present in the C-termini of epithelial Na+ channel subunits and inhibition of the channels, overview); GRK2 plays a role in sodium transport regulation and is involved in the development of essential hypertension, overview
Substrates and products: ATP + Nedd4 -> ADP + phosphorylated Nedd4 (recombinant GST-tagged wild-type Nedd-4, no activity with Nedd-4 mutant T466A, GRK2 interacts with and phosphorylates the ubiquitin protein ligase Nedd4 at multiple sites, mapping of phosphorylation sites, overview); ATP + Nedd4-2 -> ADP + phosphorylated Nedd4-2 (GRK2 interacts with and phosphorylates the ubiquitin protein ligase Nedd4-2 at multiple sites, mapping of phosphorylation sites, overview)
Cofactors: ATP
Metals and ions: Mg2+
Source tissue: epithelium; gut; kidney; lung; salivary gland
Cloning: transient expression of GRK2 in HEK-293T cells, co-expression with GST-tagged epithelial Na+ channel, and GST-tagged Nedd4 and Nedd4-2
Names used: G-protein-coupled receptor kinase 2; GRK2

Ribas, C.; Penela, P.; Murga, C.; Salcedo, A.; Garcia-Hoz, C.; Jurado-Pueyo, M.; Aymerich, I.; Mayor, F. The G protein-coupled receptor kinase (GRK) interactome: Role of GRKs in GPCR regulation and signaling (2007), Biochim. Biophys. Acta, 1768, 913-922.
Organisms: Homo sapiens, Mammalia
Natural substrates and products: GRK activity is regulated by phosphorylation through several kinases and by interactions with several cellular proteins, e.g. calmodulin, caveolin or RKIP, GRK also interacts with PI3K, Akt, GIT or MEK, the interactions occur at the RH and PH domains, overview, the GRK interactome: role of GRKs in GPCR regulation and signaling, detailed overview [Homo sapiens]; G protein-coupled receptor kinases and arrestins are key participants in the canonical pathways leading to phosphorylation-dependent G protein-coupled receptor, GPCR, desensitization, endocytosis, intracellular trafficking and resensitization as well as in the modulation of important intracellular signaling cascades by GPCR, structure-function relationships, overview. GRK activity is tightly modulated by mechanisms including phosphorylation by different kinases and interaction with several cellular proteins such as calmodulin, caveolin or RKIP. Different mechanisms of signalling pathways modulation by GRK2, and regulation of GRK2, overview [Mammalia]
Substrates and products: ATP + ezrin -> ADP + phosphorylated ezrin (GRK2) [Homo sapiens]; ATP + phosducin -> ADP + phosphorylated phosducin (GRK2) [Homo sapiens]; ATP + R-smad -> ADP + phosphorylated R-smad (GRK2) [Homo sapiens]; ATP + ribosomal protein P2 -> ADP + phosphorylated ribosomal protein P2 (GRK2) [Homo sapiens]; ATP + synuclein -> ADP + phosphorylated synuclein (GRK2) [Homo sapiens]; ATP + tubulin -> ADP + phosphorylated tubulin (GRK2) [Homo sapiens]; GRK2 can also phosphorylate non-receptor substrates such as phosducins, synucleins, tubulin, ribosomal protein P2, ezrin, and receptor regulated Smads. The RH domain of GRK2 specifically interacts with Galphaq family members, although it does not stimulate the GTPase activity of Galphaq as efficiently as other classical RGS proteins do, interaction with other oroteins, detailed overview [Mammalia]
Cofactors: ATP [Homo sapiens]
Metals and ions: Mg2+ [Homo sapiens]
Activators (+): phosphorylation activates the enzyme [Homo sapiens]; GRK2 is activated by phosphorylation through kinases c-SRC, PKA and PKC, and it is activated by phospholipids [Mammalia]
Inhibitors (-): actin [Homo sapiens]; actinin [Mammalia]; alpha-actinin [Homo sapiens]; Ca2+/calmodulin [Mammalia]; Calmodulin [Homo sapiens]; caveolin [Homo sapiens, Mammalia]; Raf kinase inhibitor protein (RKIP) [Mammalia]; RKIP [Homo sapiens]
Source tissue: GRK2 and GRK3 are ubiquitously expressed in mammalian tissues [Mammalia]
Post-translational modification: phosphoprotein (phosphorylation, e.g. by PKA, PKC, ERK1/2 or c-SRC, activates the enzyme) [Homo sapiens]
Subunits: x * 80000, GRK2, SDS-PAGE [Homo sapiens]; x * 80000, GRK2 catalytic domain, domain structure, overview [Mammalia]; domain structure of GRK2, overview [Homo sapiens]
Molecular weight: 80000 Da (x * 80000, GRK2, SDS-PAGE) [Homo sapiens]; 80000 Da (x * 80000, GRK2 catalytic domain, domain structure, overview) [Mammalia]
Names used: G protein-coupled receptor kinase 2 [Homo sapiens]; G protein-coupled receptor kinase 3 [Homo sapiens]; GRK2 [Mammalia, Homo sapiens]; GRK3 [Homo sapiens]; the enzyme belongs to the beta-adrenergic receptor kinase subfamily [Homo sapiens]; the enzyme belongs to the beta-adrenergic receptor kinases subfamily [Mammalia]

Whalen, E.J.; Foster, M.W.; Matsumoto, A.; Ozawa, K.; Violin, J.D.; Que, L.G.; Nelson, C.D.; Benhar, M.; Keys, J.R.; Rockman, H.A.; Koch, W.J.; Daaka, Y.; Lefkowitz, R.J.; Stamler, J.S. Regulation of beta-adrenergic receptor signaling by S-nitrosylation of G-protein-coupled receptor kinase 2 (2007), Cell, 129, 511-522.
Organisms: Homo sapiens, Mus musculus
Natural substrates and products: ATP + beta-adrenergic receptor -> ADP + phosphorylated beta-adrenergic receptor (the enzyme is involved in regulation of the beta-adrenergic receptor signaling by inhibiting arrestin recruitment to the receptor and subsequent desensitization and internalization, regulation of GRK2 by S-nitrosylation, molecular mechanism, overview) [Mus musculus, Homo sapiens]; ATP + rhodopsin -> ADP + phosphorylated rhodopsin [Mus musculus, Homo sapiens]
Substrates and products: ATP + beta-adrenergic receptor -> ADP + phosphorylated beta-adrenergic receptor (mapping of S-nitrosylation sites and regulatory locus in GRK2) [Mus musculus]; ATP + beta-adrenergic receptor -> ADP + phosphorylated beta-adrenergic receptor (recombinantly expressed beta-adrenergic receptor in U2-OS cells, mapping of S-nitrosylation sites and regulatory locus in GRK2) [Homo sapiens]
Cofactors: ATP [Mus musculus, Homo sapiens]
Metals and ions: Mg2+ [Mus musculus, Homo sapiens]
Inhibitors (-): quantitative determination of S-nitrosylation of GRK2 by the biotin-switch assay [Homo sapiens, Mus musculus]; nitric oxide (inhibits GRK2 by S-nitrosylation at Cys340, regulatory function of S-nitrosylation) [Homo sapiens, Mus musculus]; S-nitrosothiols (inhibit GRK2 by S-nitrosylation at Cys340, regulatory function of S-nitrosylation) [Homo sapiens, Mus musculus]
Localisation: membrane [Mus musculus, Homo sapiens]
Source tissue: HEK-293 cell [Homo sapiens]; lung [Mus musculus]; U2-OS cell (an osteosarcoma cell line) [Homo sapiens]
Names used: G-protein-coupled receptor kinase 2 [Mus musculus, Homo sapiens]; GRK2 [Mus musculus, Homo sapiens]

Peregrin, S.; Jurado-Pueyo, M.; Campos, P.M.; Sanz-Moreno, V.; Ruiz-Gomez, A.; Crespo, P.; Mayor, F.; Murga, C. Phosphorylation of p38 by GRK2 at the docking groove unveils a novel mechanism for inactivating p38MAPK (2006), Curr. Biol., 16, 2042-2047.
Organisms: Mus musculus, Mus musculus C57BL/6
Protein: C75BL/6 mice [Mus musculus, Mus musculus C57BL/6]
Natural substrates and products: ATP + p38 MAP kinase -> ADP + phosphorylated p38 MAP kinase (GRK2 inactivates and regulates MAP kinase p38 modulating p38-dependent physiological processes, p38 and GRK2 are localized in a multimolecular complex) [Mus musculus, Mus musculus C57BL/6]; GRK2 is essential, and GRK2-deficient mice are embryonically lethal [Mus musculus, Mus musculus C57BL/6]
Substrates and products: ATP + p38 MAP kinase -> ADP + phosphorylated p38 MAP kinase (phosphorylation at Thr123 located in the docking groove) [Mus musculus, Mus musculus C57BL/6]
Cofactors: ATP [Mus musculus]
Metals and ions: Mg2+ [Mus musculus]
Source tissue: macrophage [Mus musculus]
Variants: K220R (inactive GRK2 mutant) [Mus musculus]; homozygous GRK2-deficient mice are embryonically lethal, heterozygous deficient mice show reduced activity an an altered phenotype, overview [Mus musculus]
Names used: GRK2 [Mus musculus]

Mangmool, S.; Haga, T.; Kobayashi, H.; Kim, K.M.; Nakata, H.; Nishida, M.; Kurose, H. Clathrin required for phosphorylation and internalization of beta2-adrenergic receptor by G protein-coupled receptor kinase 2 (GRK2) (2006), J. Biol. Chem., 281, 31940-31949.
Organisms: Rattus norvegicus
Natural substrates and products: ATP + beta-adrenergic receptor -> ADP + phosphorylated beta-adrenergic receptor (phosphorylation and internalization of the receptor requires clathrin, GRK2 specifically phosphorylates the activated form of the receptor that promotes the translocation of beta-arrestins to the plasma membrane, overview); ATP + rhodopsin -> ADP + phosphorylated rhodopsin (light-activated rhodopsin); GRK2 activity leads to translocation of parts of beta-adrenergic receptors to endocytic vesicles
Substrates and products: ATP + beta-adrenergic receptor -> ADP + phosphorylated beta-adrenergic receptor (urea-treated rod outer segments as substrate)
Cofactors: ATP
Metals and ions: Mg2+
Localisation: plasma membrane (the wild-type GRK2 is translocated to the plasma membrane)
Variants: mutation of the clathrin-binding motif of GRK2 results in a dominant negative form of GRK2 without affecting kinase activity itself and the ability to interact with beta2-adrenergic receptor, no translocation of beta-adrenergic receptors to endocytic vesicles as well as GRK2 translocation to the plasma membrane with the dominant-negative mutant and mutant GRK2-5A, overview
pH optimum: 7.5 (assay at)
Temperature optimum: 30 °C (assay at)
Cloning: cytosolic expression of wild-type and mutant GRK2 in HEK-293 cells, co-expression with the beta-adrenergic receptor
Names used: G protein-coupled receptor kinase 2; GRK2

Sherrill, J.D.; Miller, W.E. G protein-coupled receptor (GPCR) kinase 2 regulates agonist-independent Gq/11 signaling from the mouse cytomegalovirus GPCR M33 (2006), J. Biol. Chem., 281, 39796-39805.
Organisms: Mus musculus
Natural substrates and products: ATP + protein M33 -> ADP + phosphorylated protein M33 (GRK2 is a potent regulator of the mouse cytomegalovirus GPCR protein M33-induced Gq/11 signaling through its ability to phosphorylate M33 and sequester Galphaq/11 proteins dependent on an intact RH domain, the protein M33 is able to induce inositol phosphate accumulation, activate NF-kappaB, and promote smooth muscle cell migration, viral GPCRs like M33 play a role in viral dissemination in vivo, M33 is required for efficient murine cytomegalovirus replication in the mouse, and induces several signlaing pathways, overview)
Substrates and products: ATP + protein M33 -> ADP + phosphorylated protein M33 (recombinant FLAG-tagged M33 expressed in HEK-293T cells)
Cofactors: ATP
Metals and ions: Mg2+
Variants: D110A (the point mutation within the RH domain abrogates GRK2 sequestration of activated GTP-boundGalphaq/11); D110A/K220R (the mutant, which exhibits no RH or kinase activity, is completely defective in its ability to attenuate M33 signaling); K220R (the point mutation within the kinase domain inhibits GRK2 catalytic activity)
Cloning: expression of Myc-tagged wild-type and mutant GRK2s in HEK-293T cells, co-expression with M33 in wild-type and Galphaq/11-/- mouse embryonic fibroblasts, M33 couples directly to the Gq/11 signaling pathway to induce high levels of total inositol phosphates in an agonist-independent manner
Names used: G protein-coupled receptor kinase 2; GPCR kinase 2

Ruiz-Gomez, A.; Mellstroem, B.; Tornero, D.; Morato, E.; Savignac, M.; Holguin, H.; Aurrekoetxea, K.; Gonzalez, P.; Gonzalez-Garcia, C.; Cena, V.; Mayor, F.; Naranjo, J.R. G protein-coupled receptor kinase 2-mediated phosphorylation of downstream regulatory element antagonist modulator regulates membrane trafficking of Kv4.2 potassium channel (2007), J. Biol. Chem., 282, 1205-1215.
Organisms: Homo sapiens
Natural substrates and products: ATP + DREAM -> ADP + phosphorylated DREAM (i.e. downstream regulatory element antagonist modulator protein, GRK2 mediates phosphorylation of DREAM/potassium channel interacting protein KChIP3, a multifunctional protein of the neuronal calcium sensor subfamily of Ca2+-binding proteins with specific roles in different cell compartments, regulating membrane trafficking of Kv4.2 potassium channel, phosphorylation of Ser95 affects cell surface localization, but not Kv4 channel tetramerization, overview); ATP + rhodopsin -> ADP + phosphorylated rhodopsin
Substrates and products: ATP + DREAM -> ADP + phosphorylated DREAM (i.e. downstream regulatory element antagonist modulator protein, GRK2 phosphorylates Ser95)
Cofactors: ATP
Metals and ions: Mg2+; no activation by Ca2+
pH optimum: 7.5 (assay at)
Temperature optimum: 30 °C (assay at)

Shahid, G.; Hussain, T. GRK2 negatively regulates glycogen synthesis in mouse liver FL83B cells (2007), J. Biol. Chem., 282, 20612-20620.
Organisms: Mus musculus
Natural substrates and products: ATP + insulin receptor substrate 1 -> ADP + phosphorylated insulin receptor substrate 1 (role of GRK2 in insulin receptor IR signaling); GRK2 negatively regulates glycogen synthesis in mouse liver FL83B cells, regulates basal and insulin-stimulated glycogen synthesis via a post-IR signaling mechanism, and GRK2 may contribute to reduced IR expression and function during chronic insulin exposure
Substrates and products: ATP + insulin receptor substrate 1 -> ADP + phosphorylated insulin receptor substrate 1 (phosphorylation at Ser307 by GRK2)
Cofactors: ATP
Metals and ions: Mg2+
Activators (+): Insulin (initiates GRK2 membrane translocation)
Localisation: cytosol (GRK2 translocation from cytosol to the plasma membrane); membrane (GRK2 membrane translocation is induced by insulin)
Source tissue: FL83B cell (a hepatocyte cell line); hepatocyte; liver
Variants: construction of GRK2-deficient cells by expression of siRNA leads to increased insulin-induced glycogen synthesis and basal and insulin-stimulated phosphorylation of Ser21 in glycogen synthase kinase-3'alpha, phosphorylation of insulin receptor substrate 1 ia increased in case of GRK2 depletion
Names used: G-protein-coupled receptor kinase 2; GPCR kinase 2; GRK2

Takahashi, M.; Uchikado, H.; Caprotti, D.; Weidenheim, K.M.; Dickson, D.W.; Ksiezak-Reding, H.; Pasinetti, G.M. Identification of G-protein coupled receptor kinase 2 in paired helical filaments and neurofibrillary tangles (2006), J. Neuropathol. Exp. Neurol., 65, 1157-1169.
Organisms: Homo sapiens
Natural substrates and products: ATP + alpha-synuclein -> ADP + phosphorylated alpha-synuclein (colocalization of GRK2, GRK5, alpha-synuclein, and tau in neurodegenerative disorders characterized by fibrillary tau inclusions and/or alpha-synuclein-enriched Lewy bodies, overview); GPCR-dependent kinases play a major role in agonist-induced phosphorylation and desensitization of G-protein coupled receptors, GRK2 is a component of neuronal and glial fibrillary tau deposits with no preference in tau isoform binding, GRK2 may play a role in hyperphosphorylation of tau in tauopathies
Substrates and products: ATP + alpha-synuclein -> ADP + phosphorylated alpha-synuclein (phosphorylation at Ser129); GRK2 and tau do not crossreact
Cofactors: ATP
Source tissue: brain (40-50% co-localization of GRK2 with neurofibrillary tangles in Alzheimer's disease); Lewy bodies were negative for both GRK2 and GRK5 in Lewy body disease; neuron (colocalization of GRK2 and tau in intracellular neurofibrillary tangles and isolated paired helical filaments)
Names used: G-protein coupled receptor kinase 2; GRK2; the enzyme belongs to the serine/threonine kinase family

Desai, A.N.; Salim, S.; Standifer, K.M.; Eikenburg, D.C. Involvement of G protein-coupled receptor kinase (GRK) 3 and GRK2 in down-regulation of the alpha2B-adrenoceptor (2006), J. Pharmacol. Exp. Ther., 317, 1027-1035.
Organisms: Homo sapiens
Natural substrates and products: ATP + beta-adrenergic receptor -> ADP + phosphorylated beta-adrenergic receptor (GRK3 and GRK2 are involved in down-regulation of the alpha2B-adrenoceptor, regulation of the pathway, overview)
Substrates and products: ATP + beta-adrenergic receptor -> ADP + phosphorylated beta-adrenergic receptor
Cofactors: ATP
Metals and ions: Mg2+
Source tissue: BN17 cell
pH optimum: 7.4 (assay at)
Temperature optimum: 25 °C (assay at)
Cloning: expressed in NG-108-15 cells
Names used: GRK2

Meloni, A.R.; Fralish, G.B.; Kelly, P.; Salahpour, A.; Chen, J.K.; Wechsler-Reya, R.J.; Lefkowitz, R.J.; Caron, M.G. Smoothened signal transduction is promoted by G protein-coupled receptor kinase 2 (2006), Mol. Cell. Biol., 26, 7550-7560.
Organisms: Bos taurus
Natural substrates and products: ATP + Smoothened protein -> ADP + phosphorylated Smoothened (GRK2 promotes smoothened signal transduction involved in regulation of cellular proliferation and differentiation through activation of the transcription factor Gli, overview); GRK2 regulates 7TM G-protein-coupled receptor activity, GRK2 promotes the association between active Smoothened and beta-arrestin 2, overview
Substrates and products: ATP + Smoothened protein -> ADP + phopshorylated Smoothened (a seven-transmembrane signaling protein)
Cofactors: ATP
Metals and ions: Mg2+
Variants: K220R (inactive GRK2 mutant); knockdown of endogenous GRK2 by short hairpin RNA significantly reduces signaling in response to the Smoothened agonist SAG and also inhibits signaling induced by an oncogenic Smoothened mutant, Smo M2
Cloning: expression of wild-type and mutant GRK2 in C3H10T1/2 cells, transient expression in HEK-293 cells, expression of GRK2, but not catalytically inactive GRK2, synergizes with active Smoothened to mediate Gli-dependent transcription
Names used: G protein-coupled receptor kinase 2; GRK2

Vinge, L.E.; Andressen, K.W.; Attramadal, T.; Andersen, G.?.; Ahmed, M.S.; Peppel, K.; Koch, W.J.; Freedman, N.J.; Levy, F.O.; Skomedal, T.; Osnes, J.B.; Attramadal, H. Substrate specificities of G protein-coupled receptor kinase-2 and -3 at cardiac myocyte receptors provide basis for distinct roles in regulation of myocardial function (2007), Mol. Pharmacol., 72, 582-591.
Organisms: Rattus norvegicus
Protein: Grk3 (P26819) (male Wistar rats; Grk3 (P26819): GRK2; male Wistar rats)
Natural substrates and products: ATP + alpha1 beta-adrenergic receptor -> ADP + phosphorylated alpha1 beta-adrenergic receptor (substrate specificities of GRK2 and GRK3 in cardiac myocytes, overview); ATP + alpha1-adrenergic receptor -> ADP + alpha1-adrenergic receptor phosphate; ATP + beta1-adrenergic receptor -> ADP + beta1-adrenergic receptor phosphate; ATP + rhodopsin -> ADP + phosphorylated rhodopsin; GRK2 substrate specificity in adult rat cardiac myocytes, overview. GRK2 completely lacks the capacity to attenuate phenylephrine-stimulated IP generation; GRK3 substrate specificity in adult rat cardiac myocytes, overview
Substrates and products: ATP + alpha1 beta-adrenergic receptor -> ADP + phosphorylated alpha1 beta-adrenergic receptor; ATP + rhodopsin -> ADP + phosphorylated rhodopsin (substrate in dark-adapted, urea-stripped rod outer segment membranes); GRK2 substrate specificity, overview. GRK2 also shows activity with rhodopsin as substrate, cf. EC 2.7.11.14; GRK3 substrate specificity, overview. GRK3 also shows activity with rhodopsin as substrate, cf. EC 2.7.11.14
Cofactors: ATP
Specific activity: quantitative enzyme level determination
Localisation: subcellular distribution analysis of GRK2 and GRK3
Source tissue: cardiac myocyte; cardiomyocyte; heart; quantitative enzyme level determination
Subunits: x * 79000, GRK3, SDS-PAGE, x * 81000, GRK2, SDS-PAGE; GRK2 consists of three domains: an aminoterminal RGS homology domain, a central protein kinase domain, and a carboxyl-terminal pleckstrin homology, PH, domain; GRK3 consists of three domains: an aminoterminal RGS homology domain, a central protein kinase domain, and a carboxyl-terminal pleckstrin homology, PH, domain
Molecular weight: 79000 Da (x * 79000, GRK3, SDS-PAGE, x * 81000, GRK2, SDS-PAGE); 81000 Da (x * 79000, GRK3, SDS-PAGE, x * 81000, GRK2, SDS-PAGE)
pH optimum: 8 (assay at)
Cloning: expression of GRK2 and GRK3 in cardiac myocytes via adenoviral transfection, overview; expression of minigene encoding peptide inhibitors of GRK2, the C-terminal fragments of GRK2, i.e. AdGRK2, and AdGRK2ct, using adenovirus infection of cardiac myocyte, with effects on rod-shaped morphology of cardiac myocytes, overview; expression of minigene encoding peptide inhibitors of GRK3, the C-terminal fragments of GRK3, i.e. AdGRK3, or AdGRK3ct, using adenovirus infection of cardiac myocyte, with effects on rod-shaped morphology of cardiac myocytes, overview
Names used: G protein-coupled receptor kinase-2; G protein-coupled receptor kinase-3; GRK2; GRK3; GRK2 and GRK3 constitute a subfamily among the different GRK isoforms

Lymperopoulos, A.; Rengo, G.; Funakoshi, H.; Eckhart, A.D.; Koch, W.J. Adrenal GRK2 upregulation mediates sympathetic overdrive in heart failure (2007), Nat. Med., 13, 315-323.
Organisms: Mus musculus, Rattus norvegicus
Protein: healthy and heart-failure rats [Mus musculus, Rattus norvegicus]
Natural substrates and products: ATP + beta-adrenergic receptor -> ADP + phosphorylated beta-adrenergic receptor [Mus musculus, Rattus norvegicus]; adrenal GRK2 upregulation mediates sympathetic overdrive in heart failure, adrenal gland-specific GRK2 inhibition reverses alpha2 beta-adrenergic receptor dysregulation in heart failure, resulting in lowered plasma catecholamine levels, improved cardiac beta-adrenergic signaling and function, and increased sympatholytic efficacy of a alpha2 beta-adrenergic agonist [Mus musculus, Rattus norvegicus]
Cofactors: ATP [Mus musculus, Rattus norvegicus]
Localisation: plasma membrane [Mus musculus, Rattus norvegicus]
Source tissue: adrenal gland [Mus musculus, Rattus norvegicus]; chromaffin cell [Mus musculus, Rattus norvegicus]; heart [Mus musculus, Rattus norvegicus]
Names used: GRK2 [Mus musculus, Rattus norvegicus]

Molnar, C.; Holguin, H.; Mayor, F.; Ruiz-Gomez, A.; de Celis, J.F. The G protein-coupled receptor regulatory kinase GPRK2 participates in Hedgehog signaling in Drosophila (2007), Proc. Natl. Acad. Sci. USA, 104, 7963-7968.
Organisms: Drosophila melanogaster
Protein: Gprk2 (P32866) (gene Gprk2)
Natural substrates and products: ATP + Smo -> ADP + phosphorylated Smo (GPRK2 participates in Hedgehog signaling in Drosophila melanogaster, and plays a key role in the Smo signal transduction pathway, when Gprk2 levels are lowered, Smo still accumulates at the cell membrane, but its activation is reduced, overview); Gprk2, a Drosophila member of the G protein-coupled receptor kinases, plays a key role in the Smo, i.e. Smoothened, signal transduction pathway, overview. When Gprk2 levels are lowered, Smo still accumulates at the cell membrane, but its activation is reduced. Regulation of Gprk2 expression by Hh signaling in the wing disc, but Gprk2 is also required for Hh signaling in the wing disc, overview
Substrates and products: ATP + Smo -> ADP + phosphorylated Smo
Cofactors: ATP
Metals and ions: Mg2+
Localisation: membrane
Source tissue: S2 cell; wing
Variants: lowering Gprk2 levels in the wing disc reduces the expression of Smo targets and causes a phenotype reminiscent of loss of Smo function, phenotype, overview; generation of a Gprk2 deficiency, phenotype, overview
Cloning: expression of GRK2-fusion constructs in transgenic flies, expression analysis, overview
Names used: G protein-coupled receptor regulatory kinase; G protein-coupled receptor regulatory kinase 2; Gprk2

Hansen, J.L.; Theilade, J.; Aplin, M.; Sheikh, S.P. Role of G-protein-coupled receptor kinase 2 in the heart--do regulatory mechanisms open novel therapeutic perspectives? (2006), Trends Cardiovasc. Med., 16, 169-177.
Organisms: Homo sapiens
Natural substrates and products: ATP + angiotensin receptor -> ADP + phosphorylated angiotensin receptor (phosphorylation by GRK2 preceeds the binding of arrestins, which inhibits the seven-transmembrane receptor, but initiates internalization, overview); ATP + beta-adrenergic receptor -> ADP + phosphorylated beta-adrenergic receptor (phosphorylation by GRK2 preceeds the binding of arrestins, which inhibits the seven-transmembrane receptor, but initiates internalization, overview); ATP + epithelial Na+ channel -> ADP + phosphorylated epithelial Na+ channel (channel inactivation); ATP + ezrin -> ADP + phosphorylated ezrin (phosphorylation of ezrin affects the 7TM receptor mediated cytoskeletal reorganization); ATP + PDEgamma -> ADP + phosphorylated PDEgamma (phosphorylation of PDEgamma possibly stimulates EGFR-mediated ERK activation); ATP + PDGFRbeta -> ADP + phosphorylated PDGFRbeta; ATP + phosducin -> ADP + phosphorylated phosducin (phosducin is activated to inhibit Gbetagamma protein); ATP + ribosomal protein P2 -> ADP + phosphorylated ribosomal protein P2 (activation of P2); ATP + synuclein -> ADP + phosphorylated synuclein; GRK2 interacts with multiple signaling proteins and is involved in several cellular processes, e.g. expression and regulation of key cardiac seven-transmembrane receptors, 7TM receptors, such as the beta-adrenergic and angiotensin receptors, GRK2 interacts with NCS-1, mechanism, overview, GRK2 inhibition can ameliorate heart failure, molecular mechanism of GRK2 activity regulation, GRK2 is probably involved in regulation of hypertension, overview
Substrates and products: ATP + angiotensin receptor -> ADP + phosphorylated angiotensin receptor; ATP + beta-adrenergic receptor -> ADP + phosphorylated beta-adrenergic receptor; ATP + epidermal growth factor receptor -> ADP + phosphorylated epidermal growth factor receptor; ATP + epithelial Na+ channel -> ADP + phosphorylated epithelial Na+ channel; ATP + ezrin -> ADP + phosphorylated ezrin; ATP + PDEgamma -> ADP + phosphorylated PDEgamma; ATP + phosducin -> ADP + phosphorylated phosducin; ATP + ribosomal protein P2 -> ADP + phosphorylated ribosomal protein P2; ATP + tubulin -> ADP + phosphorylated tubulin; GRK2 binds to and inhibits Galphaq protein via its N-terminal RGS domain, GRK2 interacts with NCS-1
Cofactors: ATP
Metals and ions: Mg2+
Activators (+): GRK2 is activated by phosphorylation through c-Src in a positive feedback reaction, Hsp90 secures proper folding and maturation and protects GRK2 from ubiquitination and proteasomal degradation, it induces GRK2 expression, phosphoinositol kinase 3 binds GRK2 and enhances receptor internalization; PIP2 (activates GRK2 through binding to its PH domain)
Inhibitors (-): alpha-actinin; calveolin; ERK phosphorylates and inhibits GRK2, protein kinase C phosphorylated GRK2 at Ser685 and induces RKIP binding, RKIP binds to GRK2 and inhibits it after it has been phosphorylated by protein kinase C
Localisation: plasma membrane (recruitment of GRk2 to the plasma membrane is assisted by phospholipids and Gbetagamma proteins binding to the PH domain and another N-terminal site)
Source tissue: cardiac myocyte; heart; HEK-293 cell; HL-60 cell; JURKAT cell; lymphocyte; the enzyme is ubiquitously expressed, developmental regulation of GRK2 expression, overview
Post-translational modification: phosphoprotein (GRK2 is activated by phosphorylation through c-Src, while phosphorylation by ERK inhibits GRK2)
Variants: S670A (the GRK2 mutant shows reduced phosphorylation by ERK and is less degraded)
Cloning: regulation of GRK2 expression, analysis, overview
Names used: beta-adrenergic receptor kinase; G-protein-coupled receptor kinase 2; GRK2; the enzyme belongs to the G-protein-coupled receptor kinase family

Yang, W.; Xia, S. Mechanisms of regulation and function of G-protein-coupled receptor kinases (2006), World J. Gastroenterol., 12, 7753-7757.
Organisms: Homo sapiens
Natural substrates and products: ATP + beta-adrenergic receptor -> ADP + phosphorylated beta-adrenergic receptor (in human heart failure, impaired beta-adrenergic receptor signaling compromises cardiac sensitivity to inotropic stimulation, overview); GRK-mediated receptor phosphorylation rapidly initiates profound impairment of receptor signaling and desensitization, beta-arrestin-mediated receptor internalization, activity of GRKs and subcellular targeting is tightly regulated by interaction with receptor domains, G protein subunits, lipids, anchoring proteins and calcium-sensitive proteins, selective binding of activated Galphaq and Galpha-11 to RH domains of GRK2 and GRK3 selectively inhibits Gq signaling
Substrates and products: ATP + beta-adrenergic receptor -> ADP + phosphorylated beta-adrenergic receptor; GRK2 interacts with a component of the MAPK pathway, as well as with the PI-3K substrate AKT, GRK2 and GRK3 bind the Gbetagamma subunit complex, a process that induces activation of the GRKs
Cofactors: ATP
Metals and ions: Mg2+
Activators (+): GRK3 bind the Gbetagamma subunit complex, a process that induces activation of the GRKs by phosphorylation
Source tissue: heart (GRK3 expression is not increased in heart failure); thyroid gland (increased expression of GRK3 in hyperfunctioning thyroid nodule)
Post-translational modification: phosphoprotein (GRKs are regulated by phopshorylation)
Cloning: co-expression of rat thyrotropin receptor with GRK2 and GRK3 in HEK-293 cells, receptor phosphorylation occurs with both enzymes
Names used: G protein-coupled receptor kinase 2; GRK2; GRK3; the enzyme belongs to the GRK2 subfamily, consisting of GRK2, beta-ARK1, GRK3, and beta-ARK2

Cohn, H.I.; Harris, D.M.; Pesant, S.; Pfeiffer, M.; Zhou, R.H.; Koch, W.J.; Dorn, G.W.; Eckhart, A.D. Inhibition of vascular smooth muscle G protein-coupled receptor kinase 2 enhances alpha1D-adrenergic receptor constriction (2008), Am. J. Physiol. Heart Circ. Physiol., 295, H1695-H1704.
Organisms: Homo sapiens
Protein: GRK2 (P25098)
Natural substrates and products: ATP + alpha1D-adrenergic receptor -> ADP + alpha1D-adrenergic receptor phosphate (inhibition of vascular smooth muscle G protein-coupled receptor kinase 2 enhances alpha1D-adrenergic receptor constriction and signalling, overview)
Substrates and products: ATP + alpha1D-adrenergic receptor -> ADP + alpha1D-adrenergic receptor phosphate
Cofactors: ATP
Inhibitors (-): GRK2ct (C-terminal portion of GRK2)
Source tissue: artery; kidney; lymphocyte (GRK2 is increased in hypertension); vascular smooth muscle (GRK2 is increased in hypertension)
Cloning: expression of GRK2, with or without inhibitor GRK2ct, in vascular smooth emuscle of transgenic mice, phenotypes, overview
Names used: G protein-coupled receptor kinase 2; GRK2

Bulcao, C.F.; Pandalai, P.K.; DSouza, K.M.; Merrill, W.H.; Akhter, S.A. Uncoupling of myocardial beta-adrenergic receptor signaling during coronary artery bypass grafting: the role of GRK2 (2008), Ann. Thorac. Surg., 86, 1189-1194.
Organisms: Homo sapiens
Natural substrates and products: ATP + beta-adrenergic receptor -> ADP + beta-adrenergic receptor phosphate (the mechanism of myocardial beta-adrenergic receptor desensitization during cardiac surgery involves GRK2, overview)
Substrates and products: ATP + beta-adrenergic receptor -> ADP + beta-adrenergic receptor phosphate; GRK2 is also active with rhodopsin, cf. EC 2.7.11.14
Cofactors: ATP
Metals and ions: Mg2+
Localisation: membrane (myocardial sarcolemmal membrane)
Source tissue: heart; myocardium (myocardial G protein-coupled receptor kinase expression and activity, overview)
Names used: GRK2

Tran, T.M.; Jorgensen, R.; Clark, R.B. Phosphorylation of the beta2-adrenergic receptor in plasma membranes by intrinsic GRK5 (2007), Biochemistry, 46, 14438-14449.
Organisms: Homo sapiens
Natural substrates and products: ATP + [beta2-adrenergic receptor] -> ADP + [beta2-adrenergic receptor] phosphate
Substrates and products: ATP + rhodopsin -> ADP + rhodopsin phosphate (cf. EC 2.7.11.14, rhodopsin is also a substrate of GRK2); ATP + [beta2-adrenergic receptor] -> ADP + [beta2-adrenergic receptor] phosphate (recombinant FLAG-tagged beta2-adrenergic receptor stably expressed in HEK-293 cells)
Cofactors: ATP
Metals and ions: Mg2+
Localisation: membrane
Source tissue: HEK-293 cell
pH optimum: 7 (assay at)
Temperature optimum: 30 °C (assay at)
Names used: GRK2